Anti-Inflammatory Activity of Thymol and Thymol-Rich Essential Oils: Mechanisms, Applications, and Recent Findings
Anti-Inflammatory Activity of Thymol and Thymol-Rich Essential Oils: Mechanisms, Applications, and Recent Findings. Custódia Gago, et al. Molecules. 2025 Jun;30(11). PMC12155930, F2

Main intracellular signaling pathways involved in the inflammatory response
